MACO1 (transmembrane protein 57)
Signalling relations curated in SPIKE. Organism: Homo sapiens.

- Interacts with: SMAD9 (Y2H) [PMID 15231748]